Organism: Homo sapiens
Category: Metabolite Pathway / Drug Action

Reactions and transport
1. Transport: Etoposide => Etoposide [Nucleus]; transporter: Canalicular multispecific organic anion transporter 2 (ABCC3), Multidrug resistance protein 1 (ABCB1)
2. Etoposide [Liver, Cytoplasm] + Water [Liver, Cytoplasm] + Adenosine triphosphate [Liver, Cytoplasm] => Etoposide [Extracellular Space] + Phosphate [Liver, Cytoplasm] + Adenosine diphosphate [Liver, Cytoplasm]; catalysed by Multidrug resistance protein 1 (ABCB1) in Cell Membrane, Canalicular multispecific organic anion transporter 2 (ABCC3) in Cell Membrane; EC 3.6.3.44
3. Uridine diphosphate glucuronic acid + Etoposide => Uridine 5'-diphosphate + Etoposide glucuronide; catalysed by UDP-glucuronosyltransferase 1-1 (SDF2L1, PDIA6, HSP90B1, PDIA4, DNAJB11, UGT1A1, HSPA5, HYOU1, PDIA2, PPIB, ERP29); EC 5.3.4.1; in Endoplasmic Reticulum Membrane
4. Etoposide => Etoposide ortho-quinone; catalysed by Prostaglandin G/H synthase 2 (PTGS2), Prostaglandin G/H synthase 1 (PTGS1); EC 1.14.99.1
5. Transport: Etoposide ortho-quinone [Cytoplasm] => Etoposide ortho-quinone [Extracellular Space]
6. NADH + Oxygen + Etoposide => Water + Etoposide catechol + Formaldehyde + NAD; catalysed by Cytochrome P450 3A4 (CYP3A4), Cytochrome P450 3A5 (CYP3A5); in Endoplasmic Reticulum Membrane
7. Transport: Etoposide catechol [Cytoplasm] => Etoposide catechol [Extracellular Space]
8. Etoposide catechol + NAD => NADH + Etoposide ortho-quinone; catalysed by Myeloperoxidase (MPO); EC 1.11.2.2; in Lysosomal Lumen

Regulation
Inhibition (-): Etoposide ortho-quinone inhibition of DNA topoisomerase; DNA topoisomerase 2-beta (TOP2B) [Nucleus]; DNA topoisomerase 2-alpha (TOP2A) [Nucleus]; Etoposide ortho-quinone [Nucleus]
Inhibition (-): DNA topoisomerase 2-beta (TOP2B) [Nucleus]; Etoposide [Nucleus]; DNA topoisomerase 2-alpha (TOP2A) [Nucleus]; Etoposide inhibition of DNA topoisomerase
Inhibition (-): Etoposide catechol [Nucleus]; DNA topoisomerase 2-beta (TOP2B) [Nucleus]; Etoposide catechol inhibition of DNA topoisomerase; DNA topoisomerase 2-alpha (TOP2A) [Nucleus]

Linked pathways
Oxidative DNA Damage (Cell Death) via Etoposide ortho-quinone; Etoposide inhibition of DNA topoisomerase; Etoposide ortho-quinone inhibition of DNA topoisomerase; Etoposide catechol inhibition of DNA topoisomerase

Proteins
Cytochrome P450 3A4 (CYP3A4, P08684); Cytochrome P450 3A5 (CYP3A5, P20815); Myeloperoxidase (MPO, P05164); UDP-glucuronosyltransferase 1-1 (UGT1A1, P22309); Prostaglandin G/H synthase 1 (PTGS1, P23219); Prostaglandin G/H synthase 2 (PTGS2, P35354); DnaJ homolog subfamily B member 11 (DNAJB11, Q9UBS4); HSP90B1 protein (HSP90B1, Q96GW1); Stromal cell-derived factor 2-like protein 1 (SDF2L1, Q9HCN8); Endoplasmic reticulum resident protein 29 (ERP29, P30040); Protein disulfide-isomerase A4 (PDIA4, P13667); Protein disulfide-isomerase A6 (PDIA6, Q15084); Peptidyl-prolyl cis-trans isomerase B (PPIB, P23284); HYOU1 protein (HYOU1, Q6IN67); Protein disulfide-isomerase A2 (PDIA2, Q13087); 78 kDa glucose-regulated protein (HSPA5, P11021); DNA topoisomerase 2-beta (TOP2B, Q02880); DNA topoisomerase 2-alpha (TOP2A, P11388); Canalicular multispecific organic anion transporter 2 (ABCC3, O15438); Multidrug resistance protein 1 (ABCB1, P08183)

Metabolites
Adenosine diphosphate; Adenosine triphosphate; Etoposide; Etoposide catechol; Etoposide glucuronide; Etoposide ortho-quinone; Formaldehyde; NAD; NADH; Oxygen; Phosphate; Uridine 5'-diphosphate; Uridine diphosphate glucuronic acid; Water

Description
Etoposide is a medication commonly sold as Vepesid, or Etopophos. It is a type of chemotherapy. It is used to treat many types of cancers, including nonlymphocytic leukemia and testicular cancer. Etoposide is semisynthetic and a derivative of the podophyllotoxins which is an epipodophyllotoxin. This substance is found in the root of the American Mayapple plant. The way this substance works is by inhibiting topoisomerase II, which inhibits DNA synthesis. This breaks the catalytic cycle of topoisomerase II, and after a while overwhelms the cell. This can cause a death pathway, killing the cancer cell. Etoposide is administered by a doctor, through intravenous infusion.

References
PMID 3006680, PMID 3047665, PMID 9381984, PMID 17166655, PMID 2512924, PMID 1907252, PMID 1734857, PMID 8181472, PMID 8473346, PMID 1380156, PMID 15618713, PMID 2876781, PMID 1967175, PMID 9813153, PMID 9738950, PMID 9827529, PMID 2845399, PMID 8393377, PMID 9795238, PMID 1333583, PMID 8383537, PMID 2556712, PMID 29706351

Pathway: Etoposide Action Pathway (SMP0000442, PW000245)